Reaction: Ala-His [side 1] = Ala-His [side 2]
Mass and charge balanced. Transport between compartments.
Compounds:
- Ala-His (MNXM1092538; biggM:ala_his)

The same reaction in each source database:
- BiGG: Ala-His [model boundary] = Ala-His [extracellular]

Names: Ala-His exchange

Source identifiers: BiGG EX_ala_his_e
MetaNetX MNXR156669
